Cinnamate degradation pathway (EAWAG Biocatalysis/Biodegradation Database)

Cinnamate is widely available in the natural environment. It is produced by plants in stressful conditions, and is also available as a specialty chemical used commercially as a flavoring agent in baked goods and other foods. The degradation of cinnamate by Escherishia coli K-12 occurs by dioxygenation at the 2,3-position and meta-cleavage of the resulting catechol derivate, using the same enzymes as those used for 3-phenylpropionate degradation (Diaz et al., 1998).
Organisms known to start this pathway: Escherichia coli K-12.

Reactions in order from the starting compound:
1. 3-phenylpropionate dioxygenase (EC 1.14.12.19): Cinnamate + NADH + H+ + O2 => cis-3-(3-Carboxyethenyl)-3,5-cyclohexadiene-1,2-diol + NAD+; rule bt0369: mono-carbon-substituted Benzenoid to 1-substituted-2,3-dihydrodihydroxy Benzenoid; reference: Chalabaev S, Turlin E, Bay S, Ganneau C, Brito-Fravallo E, Charles JF, Danchin A, Biville F. Appl Environ Microbiol (2008) 74(6): 1717-25.
2. 2,3-dihydroxy-2,3-dihydrophenylpropionate dehydrogenase (EC 1.3.1.87): cis-3-(3-Carboxyethenyl)-3,5-cyclohexadiene-1,2-diol + NAD+ => 2,3-Dihydroxycinnamate + NADH + H+; rule bt0255: vic-Dihydrodihydroxyaromatic to vic-Dihydroxyaromatic; reference: Chalabaev S, Turlin E, Bay S, Ganneau C, Brito-Fravallo E, Charles JF, Danchin A, Biville F. Appl Environ Microbiol (2008) 74(6): 1717-25.
3. 3-(2,3-dihydroxyphenyl)propionate 1,2-dioxygenase (EC 1.13.11.16): 2,3-Dihydroxycinnamate + O2 => 2-Hydroxy-6-ketononatrienedioate + H+; rule bt0255: vic-Dihydrodihydroxyaromatic to vic-Dihydroxyaromatic; reference: Chalabaev S, Turlin E, Bay S, Ganneau C, Brito-Fravallo E, Charles JF, Danchin A, Biville F. Appl Environ Microbiol (2008) 74(6): 1717-25.
4. 2-hydroxy-6-ketonona-2,4-dienedoic acid hydrolase (EC 3.7.1.14): 2-Hydroxy-6-ketononatrienedioate + OH- => cis-2-Hydroxypenta-2,4-dienoate + Fumarate; rule bt0040: 1-Aldo/keto-2,4-diene-5-ol to Carboxylate + 1-ene-4-one; reference: Chalabaev S, Turlin E, Bay S, Ganneau C, Brito-Fravallo E, Charles JF, Danchin A, Biville F. Appl Environ Microbiol (2008) 74(6): 1717-25.

Text map:
                 Cinnamate
           Escherichia coli K-12
                     |
                     |
                     | 3-phenylpropionate
                     | dioxygenase
                     |
                     v
       cis-3-(3-Carboxyethenyl)-3,5-
          cyclohexadiene-1,2-diol
                     |
                     |
                     | 3-phenylpropionate-
                     | dihydrodiol dehydrogenase
                     |
                     v
          2,3-Dihydroxycinnamate
                     |
                     |
                     | 3-(2,3-dihydroxyphenyl)
                     | propionate-1,2-dioxygenase
                     |
                     v
           2-Hydroxy-6-ketonona-
               trienedioate
                     |
                     |
                     | 2-hydroxy-6-ketonona-
                     | 2,4-dienedioate hydrolase
                     |
                     v
     2-Hydroxypenta- + Fumarate
      2,4-dieneoate        |
            |              |
            |              |
            |              |
            v              v
          to the     Intermediary
         Toluene      Metabolism
         pathway        (KEGG)